N(7)-methylguanine-tRNA biosynthesis in Buchnera aphidicola subsp. Acyrthosiphon pisum (strain 5A)

Class: tRNA modification

Member: tRNA (guanine-N(7)-)-methyltransferase, gene trmB (BUAP5A_544), UniProt B8D9X3, EC 2.1.1.33
  guanosine(46) in tRNA + S-adenosyl-L-methionine = N(7)-methylguanosine(46) in tRNA + S-adenosyl-L-homocysteine [RHEA:42708]
  Evidence for the pathway: by sequence model
